Glycine regulon
Shewanella sp MR-4, RegPrecise 3

Biological process: Glycine metabolism
Effector: Glycine
Regulator family: RF00504
Regulog: Glycine - Shewanellaceae
Regulator type: RNA regulatory element
Size: 1 genes in 1 operons
Method: comparative genomics reconstruction; positions are relative to the first gene's start codon

Regulated operons:
- glyP. Element: TGAAGGTAGCAGGAG... at -390 (score 42.2); CTCTGGAGAGACTAC... at -269 (score 53.2). Genes: glyP (Shewmr4_0714): Sodium/glycine symporter GlyP.
